Organism: Homo sapiens

Complexes listed under this subunit:
- [this subunit] x2 [PDB; PDB:7u9j, PDB:8cz8, PDB:8fsl, PDB:8cx3]

Subunit: MSLN